Thyroglobulin (USAN/INN)
KEGG drug D06118
Also called: Proloid (TN)

Efficacy
- Thyroid hormone precursor

Cross-references
- CAS: 9010-34-8
- PubChem: 47207776
